Relations of Homo sapiens CERT1 in PhosphoSitePlus, through Pathway Commons

CERT1 controls phosphorylation of COL4A3 [PMID 7768924, 10212244].
CERT1 has its phosphorylation controlled by CSNK1G2 [PMID 17442665, 17591919, 19005213, 21285358, 21712546, 22115753 and 10 more]; PRKD1 [PMID 17442665, 17591919, 19005213, 21285358, 21712546, 22115753 and 13 more].